MNXR167760: long-chain fatty acid omega-monooxygenase

Reaction: hexadecanoate + reduced [NADPH--hemoprotein reductase] + O2 = oxidized [NADPH--hemoprotein reductase] + 16-hydroxyhexadecanoate + H2O
Not balanced or not checked.
Compounds:
- hexadecanoate (MNXM108; chebi:7896), C16H31O2, charge -1, SMILES CCCCCCCCCCCCCCCC(=O)[O-]
- reduced [NADPH--hemoprotein reductase] (MNXM1090405; rheaG:11964)
- O2 (MNXM735438; chebi:15379), O2, charge 0, SMILES O=O
- oxidized [NADPH--hemoprotein reductase] (MNXM1090406; rheaG:11965)
- 16-hydroxyhexadecanoate (MNXM2459; chebi:55329), C16H31O3, charge -1, SMILES O=C([O-])CCCCCCCCCCCCCCCO
- H2O (WATER; mnx:WATER), H2O, charge 0, SMILES [H]O[H]
EC numbers: 1.14.14.80 (long-chain fatty acid omega-monooxygenase)

The same reaction in each source database:
- Rhea 40199: hexadecanoate + reduced [NADPH--hemoprotein reductase] + O2 = 16-hydroxyhexadecanoate + oxidized [NADPH--hemoprotein reductase] + H2O + H(+)
